Pathway figure: Angiopoietin-like protein 2 regulates Porphyromonas gingivalis lipopolysaccharide-induced inflammatory response in human gingival epithelial cells
Paper: Angiopoietin-like protein 2 regulates Porphyromonas gingivalis lipopolysaccharide-induced inflammatory response in human gingival epithelial cells. Tasuku Ohno, et al. PLoS One. 2017;12(9):e0184825. PMC5608282, F7
Candidate Homo sapiens genes, from OCR of the figure and alias matching: IL1B, TNF, ANGPTL2, TLR5, TLR10, TLR1, TLR2, TLR4, IRF6, TLR9, CXCL8, TLR3, TLR7, TLR6, TLR8

Caption: We identified a novel signaling cascade comprising sequential P. gingivalis LPS stimulation → ANGPTL2 induction → integrin α5β1 → inflammatory cytokine induction, which results in potent periodontal disorganization activity in gingival epithelial cells. The bold line is generally considered as the main pathway mediating inflammatory cytokine production by periodontal pathogens such as P. gingivalis LPS. Non-bold line is shown as a novel signaling pathway via ANGPTL2 in P. gingivalis LPS stimulation. The dashed line is based on a hypothesis that ANGPTL2 is one of key mediator between periodontal disease and systemic disease.
